MNXR182820: TrnRxn_cpd30711

Reaction: D-Glucose 6-phosphate sodium salt [side 1] = D-Glucose 6-phosphate sodium salt [side 2]
Mass and charge balanced. Transport between compartments.
Compounds:
- D-Glucose 6-phosphate sodium salt (MNXM507479; seedM:cpd30711)

The same reaction in each source database:
- ModelSEED rxn39217 (TrnRxn_cpd30711): D-Glucose 6-phosphate sodium salt [inside] = D-Glucose 6-phosphate sodium salt [outside]
